ALPK3
Organism: Homo sapiens
Identifier: Q96L96
Protein name: Alpha-protein kinase 3

Regulation collected from pathway and interaction resources:
1. Signalling regulators without a cited paper, each activates ALPK3: IL2 [Wang]

Intercellular roles and location: intracellular, receptor